# Apg16L-Apg12-Apg5 complex
Organism: Mus musculus
Source: CORUM 5.0

Subunits:
- Atg12
- Atg16l1
- Atg5